PTPN5 (protein tyrosine phosphatase, non-receptor type 5 (striatum-enriched))
Signalling relations curated in SPIKE. Organism: Homo sapiens.

- Upstream: MAPK1 regulates (effect not stated) PTPN5 by phosphorylation [Pulido 1998, PMID 9857190]
- Upstream: MAPK3 regulates (effect not stated) PTPN5 by phosphorylation [Pulido 1998, PMID 9857190]
- Downstream: PTPN5 inhibits (-) MAPK3 by dephosphorylation [Pulido 1998, PMID 9857190]
- Interacts with: FYN (IP) [PMID 16713569]; MAPK3 [PMID 9857190]; MAPK1 [PMID 9857190]